Candidate Homo sapiens genes, from OCR of the figure and alias matching: PEX19, PEX7, PEX5, NES

Caption: (A) Secretory pathway with relevant organelles of endoplasmic reticulum (ER), Golgi body, lysosomes, and plasma membrane. (B) Protein targeting across and into both mitochondrial membranes. (C) Targeting mediated by PEX proteins in glycosomes, employed on proteins containing PTS1 and PTS2 targeting signals as well as peroxisomal membrane proteins (PMP). (D) Trafficking through the nuclear pore complex (NPC), with entry mediated via Nuclear localization signals (NLS) and Nucleolar targeting signals (NoLS) and exit via Nuclear exit signals (NES). (E) Flagellar protein trafficking, with retrograde (blue arrow) and anterograde direction (red arrow) indicated across the axoneme. (F) Endosymbiont-targeted TMP18e in Novymonas esmeraldas. Targeting signals on proteins are highlighted in red, with acronyms defined in Fig 2
Paper: You can go your own way: The targeting signals of trypanosomatid parasites. Max Pendlebury, et al. PLoS Pathog. 2025 Aug;21(8). PMC12316301, F3
Pathway figure: Major protein targeting pathways in Trypanosoma brucei (unless stated otherwise)
